A compound

[Properties]
- Formula: C5H8O5
- Exact mass: 148.0372
- Mol weight: 148.11

[Reactions]
- D-Arabinose + NAD+ <=> this compound + NADH + H+ (R01574, EC 1.1.1.116, 1.1.1.117)
- D-Arabinose + NADP+ <=> this compound + NADPH + H+ (R01575, EC 1.1.1.117, 1.1.1.427)
- this compound + H2O <=> D-Arabinonate (R02714, EC 3.1.1.30)
- this compound + Oxygen <=> Dehydro-D-arabinono-1,4-lactone + Hydrogen peroxide (R02715, EC 1.1.3.37)

[Pathways]
- Ascorbate and aldarate metabolism (map00053)
- Metabolic pathways (map01100)

This compound is D-Arabinono-1,4-lactone.
KEGG compound C00652

[Cross-references]
- CAS: 2782-09-4
- PubChem: 3923
- ChEBI: 16292
- J-GLOBAL: J36.203D
